Organism: Teredinibacter turnerae (strain ATCC 39867 / T7901)

Member: Ubiquinone/menaquinone biosynthesis C-methyltransferase UbiE, gene ubiE (TERTU_3595), UniProt C5BRL2, EC 2.1.1.163, 2.1.1.201
  a 2-demethylmenaquinol + S-adenosyl-L-methionine = a menaquinol + S-adenosyl-L-homocysteine + H(+) [RHEA:42640]
  a 2-methoxy-6-(all-trans-polyprenyl)benzene-1,4-diol + S-adenosyl-L-methionine = a 5-methoxy-2-methyl-3-(all-trans-polyprenyl)benzene-1,4-diol + S-adenosyl-L-homocysteine + H(+) [RHEA:28286]
  Function: Methyltransferase required for the conversion of demethylmenaquinol (DMKH2) to menaquinol (MKH2) and the conversion of 2-polyprenyl-6-methoxy-1,4-benzoquinol (DDMQH2) to 2-polyprenyl-3-methyl-6-methoxy-1,4-benzoquinol (DMQH2).
  Evidence for the pathway: by sequence model

Pathway: ubiquinone biosynthesis (cofactor biosynthesis) in Teredinibacter turnerae (strain ATCC 39867 / T7901).
